Text mining of the figure suggests these Homo sapiens genes: ACE, MMP14, CXCL12, FBLN1, POSTN, PCOLCE, LUM, THBS2, VCAN, COL3A1, P4HA2, TIMP3, LOX, FN1, COL22A1, TGFBI, DCN

Caption: Gene ontology and pathway enrichment and network analysis of blue module genes. Biological process analysis (A). Cellular component analysis (B). Molecular function analysis (C). KEGG pathway analysis (D). Protein‐protein network of blue module genes (E). Subnetwork, the yellow nodes represent hub genes in the module (F)
Paper: Systematic prediction of key genes for ovarian cancer by co‐expression network analysis. Mingyuan Wang, et al. J Cell Mol Med. 2020 Jun;24(11):6298-6307. PMC7294139, F3
Pathway figure: Gene ontology and pathway enrichment and network analysis of blue module genes
